Thermodynamics of the reactions of taurocyamine kinase (EC 2.7.3.4), NIST TECRDB

ATP(aq) + taurocyamine(aq) = ADP(aq) + N-w-phosphotaurocyamine(aq)
  Ellington W.R.; J. Exp. Biol.; 143 177 (1989). Method: NMR and enzymatic assay. Buffer: mercaptoethanol (0.014 mol dm-3) + Hepes (0.050 mol dm-3).
  - K' 29, T 308.15 K, pH 7.25, rating C
ATP(aq) + taurocyamine(aq) = ADP(aq) + N-w-phosphotaurocyamine(aq)
  Pradel L.A.; T?se Doct. Sci. Phys. Paris (1961); data given in Barman T.E.; "Enzyme Handbook - Vol. I"; Springer-Verlag New York (1969) p. 443. Buffer: Tris maleate (0.2 mol dm-3).
  - K' 0.53, T 303.15 K, pH 7.1, rating C